The PI3K pathway in TLR-signaling
TLR-signaling Networks. J. Brown, et al. J Dent Res. 2011 Apr;90(4):417-427. PMC3075579, F4

The role of the PI3K pathway in TLR-signaling. TLR stimulation activates the PI3K/Akt signaling pathway. Upon TLR activation, PI3K is recruited and converts phosphatidylinositol 4,5-bisphosphate (PIP2) to phosphatidylinositol 3,4,5-trisphosphate (PIP3), which allows for the recruitment of signaling molecules that possess a plekstrin homology domain, i.e., Akt. Activation of Akt by PDK1 (Thr308) and mTORC2 (Ser473) results in its full activation. Activated Akt can phosphorylate GSK3-α (Ser21) or GSK3-β (Ser9), and this site-specific phosphorylation results in the inactivation of GSK3. Inactivation of GSK3 promotes increased nuclear levels of CREB (Ser133) that displace NF-κB p65 (Ser273) from the co-activator of transcription CBP. The enhanced transcriptional activity of CREB and reduced transcriptional activity of NF-κB p65 result in increased IL-10 production while concurrently suppressing the levels of pro-inflammatory cytokines. Alternately, activated Akt can inhibit GSK3 activity indirectly through mTORC1. Active Akt inhibits the TCS2/1 complex. Once the TSC2/1 complex is inhibited, mTORC1 is activated, which, in turn, phosphorylates and activates both S6K isoforms, p70 and p85 S6K. S6K has been shown to affect the phosphorylation of GSK3, but it is unknown if the phosphorylation of GSK3 is due to a direct or indirect effect of S6K activity. Inhibition of mTORC1 with rapamycin attenuates phosphorylation of GSK3 and STAT3, augments NF-κB activation, and increases pro-inflammatory cytokine production (TNF and IL-12).

Candidate Homo sapiens genes, from OCR of the figure and alias matching: MAL, MYD88, PDK1, PTEN, TRAF6, RHEB, IRF3, IL1B
Candidate Mus musculus genes, from OCR of the figure and alias matching: Mal, Myd88, Pdk1, Pten, Traf6, Rheb, ba, Irf3
